Pathway figure: Factors not considered in the study of drug‐resistant epilepsy: Drug‐resistant epilepsy: Assessment of neuroinflammation
Paper: Factors not considered in the study of drug‐resistant epilepsy: Drug‐resistant epilepsy: Assessment of neuroinflammation. Patricia Campos‐Bedolla, et al. Epilepsia Open. 2022 Aug;7(Suppl 1):S68-S80. PMC9340302, F1

Caption: Potential mechanisms related to drug‐resistant epilepsy. The blood‐brain barrier (BBB) at the brain endothelial cells is the essential structure interface that regulates a bidirectional exchange of inflammatory cells and inflammation process in pharmacoresistant epilepsy. The neurovascular unit includes endothelial cell, pericyte, and endfeet astrocyte. HMGB1 is actively released by neurons, microglia and glia, and activates Toll‐like receptor 4 (TLR4) and the receptor for advance glycation end products (RAGE), mediating pro‐inflammatory activities on target cells. Therefore, there is an increased expression of pro‐inflammatory molecules interleukin IL‐1β (IL‐1β) and nuclear factor kappa light chain enhancer of activated B cells (NFkB). IL‐1β and NFkB rapidly enhances seizure generation. Neuroinflammation signaling activation results in brain vessels in areas of serum albumin extravasation which denotes BBB dysfunction. The influx of Ca2+ activates the phospholipase A2 (PLA2), catalyzing the arachidonic acid (AA) pathway, and synthesizes prostaglandin E2 (PGE2) by cyclooxygenase‐2 (COX‐2). Receptors of the nuclear membrane are stimulating, where the transcription of the ABCB1 gene that synthesizes P‐glycoprotein (P‐gp) in response to excessive glutamate is released by recurrent epileptic activity
